Pathway figure: Blueberry Anthocyanins Extract Attenuates Acrylamide-Induced Oxidative Stress and Neuroinflammation in Rats
Paper: Blueberry Anthocyanins Extract Attenuates Acrylamide-Induced Oxidative Stress and Neuroinflammation in Rats. Zizhuang Fang, et al. Oxid Med Cell Longev. 2022;2022:7340881. PMC9151000, F8

Caption: Schematic diagram of the neuroprotective effects of blueberry anthocyanins extract (BAE) against acrylamide (AA) exposure in rat hippocampus and cortex. BAE supplementation attenuated AA-induced oxidative stress and neuroinflammation, while improving the extracellular signal-related kinase (ERK)/cAMP response elements binding protein (CREB)/brain-derived neurotrophic factor (BDNF) pathway and relieving the accumulation of amyloid beta (Aβ), which eventually contributed to the neuroprotection against AA toxicity. IL-1β: interleukin-1β; IL-6: interleukin-6; TNF-α: tumor necrosis factor-alpha; P: phosphorylation.
